MNXR103135: 3-phenylpropionate transport via proton symport, reversible

Reaction: PMF (MNXM01) [side 1] + 3-phenylpropanoate (MNXM1403) [side 1] = PMF (MNXM01) [side 2] + 3-phenylpropanoate (MNXM1403) [side 2]
Mass and charge balanced. Transport between compartments.
Compounds:
- PMF (MNXM01; mnx:PMF), H, charge 1, SMILES [H+]
- 3-phenylpropanoate (MNXM1403; chebi:51057), C9H9O2, charge -1, SMILES O=C([O-])CCC1=CC=CC=C1

The same reaction in each source database:
- BiGG PPPNt2r (3-phenylpropionate transport via proton symport, reversible): H+ [cytosol] + Phenylpropanoate [cytosol] = H+ [extracellular] + Phenylpropanoate [extracellular]
- BiGG PPPNt2rpp (3-phenylpropionate transport via proton symport, reversible (periplasm)): H+ [cytosol] + Phenylpropanoate [cytosol] = H+ [periplasm] + Phenylpropanoate [periplasm]
- ModelSEED rxn09182 (3-phenylpropionate transport via proton symport, reversible (periplasm); 3-phenylpropionate transport via proton symport, reversible; PPPNt2rpp): H+ [outside] + Phenylpropanoate [outside] = H+ [inside] + Phenylpropanoate [inside]
- ModelSEED rxn10133 (3-phenylpropionate transport via proton symport, reversible; PPPNt2r): H+ [outside] + Phenylpropanoate [outside] = H+ [inside] + Phenylpropanoate [inside]
- VMH PPPNt2r: h [extracellular] + Phenylpropanoate [extracellular] => h [cytosol] + Phenylpropanoate [cytosol]
- VMH PPPNt2rpp: h [periplasm] + Phenylpropanoate [periplasm] => h [cytosol] + Phenylpropanoate [cytosol]
